a single-stranded DNA (cpd43845) in ModelSEED biochemistry

Synonyms: a ssDNA

MetaCyc ssDNA-Holder

Formed in:
- a single-stranded DNA [outside] <=> a single-stranded DNA [inside] (rxn59248)